Fatty Acids, Nonesterified (part 2 of 2)
Mus musculus, Comparative Toxicogenomics Database, MeSH D005230

- [[APOE protein affects the susceptibility to Dietary Fats] which affects fatty acid metabolic process] which affects the abundance of Fatty Acids, Nonesterified, in Liver (PMID 32976958)
- [aroclor 1260 affects fatty acid metabolic process] which results in increased abundance of Fatty Acids, Nonesterified, in Liver (PMID 33788613)
- Atorvastatin inhibits the reaction [[[APOE protein affects the susceptibility to Dietary Fats] which affects fatty acid metabolic process] which affects the abundance of Fatty Acids, Nonesterified], in Serum (PMID 32976958)
- Atorvastatin inhibits the reaction [[[APOE protein affects the susceptibility to Dietary Fats] which affects fatty acid metabolic process] which affects the abundance of Fatty Acids, Nonesterified], in Liver (PMID 32976958)
- [Benzo(a)pyrene affects fatty acid metabolic process] which results in increased abundance of Fatty Acids, Nonesterified, in Plasma (PMID 32417428)
- [Benzo(a)pyrene affects fatty acid metabolic process] which results in increased abundance of Fatty Acids, Nonesterified, in Serum (PMID 39111554)
- [bisphenol A affects fatty acid metabolic process] which results in decreased abundance of Fatty Acids, Nonesterified, in Plasma (PMID 33221593)
- [bisphenol F affects fatty acid metabolic process] which results in increased abundance of Fatty Acids, Nonesterified, in Serum (PMID 38685157)
- celastrol inhibits the reaction [[Dietary Fats affects fatty acid metabolic process] which results in increased abundance of Fatty Acids, Nonesterified], in Serum (PMID 35679966)
- Chenodeoxycholic Acid inhibits the reaction [[tris(chloroethyl)phosphate affects fatty acid metabolic process] which results in decreased abundance of Fatty Acids, Nonesterified], in Liver (PMID 35780845)
- [cyhalothrin affects fatty acid metabolic process] which results in increased abundance of Fatty Acids, Nonesterified, in Liver (PMID 36529352)
- [Dietary Fats affects fatty acid metabolic process] which results in increased abundance of Fatty Acids, Nonesterified, in Plasma (PMID 26847930, 34998821)
- [Dietary Fats affects fatty acid metabolic process] which results in increased abundance of Fatty Acids, Nonesterified, in Serum (PMID 32759940, 35679966)
- [[Dietary Fats results in increased susceptibility to A357300] which affects fatty acid metabolic process] which results in increased abundance of Fatty Acids, Nonesterified, in Adipose Tissue, Brown (PMID 31048375)
- [[Dietary Sucrose co-treated with Dietary Fats] affects fatty acid metabolic process] which results in increased abundance of Fatty Acids, Nonesterified, in Serum (PMID 32784060)
- [difenoconazole affects fatty acid metabolic process] which results in increased abundance of Fatty Acids, Nonesterified, in Liver (PMID 34425431)
- EGF protein inhibits the reaction [[aroclor 1260 affects fatty acid metabolic process] which results in increased abundance of Fatty Acids, Nonesterified], in Liver (PMID 33788613)
- [enilconazole affects fatty acid metabolic process] which results in increased abundance of Fatty Acids, Nonesterified, in Serum (PMID 36150497)
- ginkgolide B inhibits the reaction [[[APOE protein affects the susceptibility to Dietary Fats] which affects fatty acid metabolic process] which affects the abundance of Fatty Acids, Nonesterified], in Serum (PMID 32976958)
- ginkgolide B inhibits the reaction [[[APOE protein affects the susceptibility to Dietary Fats] which affects fatty acid metabolic process] which affects the abundance of Fatty Acids, Nonesterified], in Liver (PMID 32976958)
- jujuboside A inhibits the reaction [[LEPR mutant form affects fatty acid metabolic process] which results in increased abundance of Fatty Acids, Nonesterified], in Liver (PMID 39059604)
- [LEPR mutant form affects fatty acid metabolic process] which results in increased abundance of Fatty Acids, Nonesterified, in Liver (PMID 39059604)
- [LEPR protein affects fatty acid metabolic process] which affects the abundance of Fatty Acids, Nonesterified, in Serum (PMID 36880193)
- [Lithocholic Acid affects fatty acid metabolic process] which results in increased abundance of Fatty Acids, Nonesterified, in Serum (PMID 39695227)
- Metformin inhibits the reaction [[[Streptozocin co-treated with Dietary Fats] affects fatty acid metabolic process] which results in increased abundance of Fatty Acids, Nonesterified], in Serum (PMID 37337224)
- [[Methionine deficiency co-treated with Choline deficiency] affects fatty acid metabolic process] which results in increased abundance of Fatty Acids, Nonesterified, in Liver (PMID 28100771)
- [Microplastics results in increased fatty acid metabolic process] which results in increased abundance of Fatty Acids, Nonesterified, in Liver (PMID 36167205)
- neohesperidin inhibits the reaction [[Dietary Fats affects fatty acid metabolic process] which results in increased abundance of Fatty Acids, Nonesterified], in Serum (PMID 32759940)
- [[NR1H4 protein affects the susceptibility to Taurine] which affects fatty acid metabolic process] which affects the abundance of Fatty Acids, Nonesterified, in Liver (PMID 32062620)
- [procymidone affects fatty acid metabolic process] which results in decreased abundance of Fatty Acids, Nonesterified, in Serum (PMID 33246813)
- [[procymidone co-treated with tetrachloroisophthalonitrile] affects fatty acid metabolic process] which results in decreased abundance of Fatty Acids, Nonesterified, in Serum (PMID 33246813)
- [[procymidone co-treated with tetrachloroisophthalonitrile] affects fatty acid metabolic process] which results in decreased abundance of Fatty Acids, Nonesterified, in Liver (PMID 33246813)
- [sodium p-perfluorous nonenoxybenzene sulfonate affects fatty acid metabolic process] which affects the abundance of Fatty Acids, Nonesterified, in Serum (PMID 35377151)
- [sodium p-perfluorous nonenoxybenzene sulfonate affects fatty acid metabolic process] which results in decreased abundance of Fatty Acids, Nonesterified, in Liver (PMID 35377151)
- [[Streptozocin co-treated with Dietary Fats] affects fatty acid metabolic process] which results in increased abundance of Fatty Acids, Nonesterified, in Serum (PMID 37337224)
- swietenine inhibits the reaction [[LEPR protein affects fatty acid metabolic process] which affects the abundance of Fatty Acids, Nonesterified], in Serum (PMID 36880193)
- [tetrachloroisophthalonitrile affects fatty acid metabolic process] which results in decreased abundance of Fatty Acids, Nonesterified, in Serum (PMID 33246813)
- [tetrachloroisophthalonitrile affects fatty acid metabolic process] which results in decreased abundance of Fatty Acids, Nonesterified, in Liver (PMID 33246813)
- tianhuang inhibits the reaction [[[Streptozocin co-treated with Dietary Fats] affects fatty acid metabolic process] which results in increased abundance of Fatty Acids, Nonesterified], in Serum (PMID 37337224)
- [tris(chloroethyl)phosphate affects fatty acid metabolic process] which results in decreased abundance of Fatty Acids, Nonesterified, in Liver (PMID 35780845)
- [tris(chloroethyl)phosphate affects fatty acid metabolic process] which results in increased abundance of Fatty Acids, Nonesterified, in Serum (PMID 35780845)
- Fatty Acids, Nonesterified promotes the reaction [[Glucose affects glutathione metabolic process] which results in decreased abundance of Glutathione], in Hepatocytes, Cell Line, Transformed (PMID 39059604)
- jujuboside A inhibits the reaction [Fatty Acids, Nonesterified promotes the reaction [[Glucose affects glutathione metabolic process] which results in decreased abundance of Glutathione]], in Hepatocytes, Cell Line, Transformed (PMID 39059604)
- dorsomorphin inhibits the reaction [salvianolic acid A inhibits the reaction [Fatty Acids, Nonesterified results in increased lipid droplet formation]], in Hepatocytes, Cell Line, Transformed (PMID 39047806)
- Fatty Acids, Nonesterified results in increased lipid droplet formation, in Hepatocytes, Cell Line, Transformed (PMID 39047806, 39059604)
- Glucose promotes the reaction [Fatty Acids, Nonesterified results in increased lipid droplet formation], in Hepatocytes, Cell Line, Transformed (PMID 39059604)
- IGFBP1 protein affects the reaction [salvianolic acid A inhibits the reaction [Fatty Acids, Nonesterified results in increased lipid droplet formation]], in Hepatocytes, Cell Line, Transformed (PMID 39047806)
- jujuboside A inhibits the reaction [Glucose promotes the reaction [Fatty Acids, Nonesterified results in increased lipid droplet formation]], in Hepatocytes, Cell Line, Transformed (PMID 39059604)
- salvianolic acid A inhibits the reaction [Fatty Acids, Nonesterified results in increased lipid droplet formation], in Hepatocytes, Cell Line, Transformed (PMID 39047806)
- 4-(4-(3-adamantan-1-ylureido)cyclohexyloxy)benzoic acid inhibits the reaction [[Dietary Fats results in decreased lipid homeostasis] which results in increased abundance of Fatty Acids, Nonesterified], in Adipose Tissue (PMID 25724490)
- 4-(4-(3-adamantan-1-ylureido)cyclohexyloxy)benzoic acid inhibits the reaction [[Dietary Fats results in decreased lipid homeostasis] which results in increased abundance of Fatty Acids, Nonesterified], in Plasma (PMID 25724490)
- [[Dietary Fats co-treated with Dietary Sucrose] results in decreased lipid homeostasis] which results in increased abundance of Fatty Acids, Nonesterified, in Plasma (PMID 21462320)
- [Dietary Fats results in decreased lipid homeostasis] which results in increased abundance of Fatty Acids, Nonesterified, in Plasma (PMID 25724490, 26655953)
- [[Methionine deficiency co-treated with Choline deficiency] results in decreased lipid homeostasis] which results in increased abundance of Fatty Acids, Nonesterified, in Liver (PMID 25712622)
- obeticholic acid inhibits the reaction [[Dietary Fats results in decreased lipid homeostasis] which results in increased abundance of Fatty Acids, Nonesterified], in Plasma (PMID 26655953)
- Quercetin inhibits the reaction [[[Dietary Fats co-treated with Dietary Sucrose] results in decreased lipid homeostasis] which results in increased abundance of Fatty Acids, Nonesterified], in Plasma (PMID 21462320)
- Quercetin inhibits the reaction [[[Methionine deficiency co-treated with Choline deficiency] results in decreased lipid homeostasis] which results in increased abundance of Fatty Acids, Nonesterified], in Liver (PMID 25712622)
- CAPN2 protein affects the reaction [Fatty Acids, Nonesterified results in increased positive regulation of apoptotic process], in Insulin-Secreting Cells, Cell Line (PMID 23527285)
- Fatty Acids, Nonesterified results in increased positive regulation of apoptotic process, in Insulin-Secreting Cells, Cell Line (PMID 23527285)
- [NR1H3 protein results in increased positive regulation of lipid biosynthetic process] which results in increased abundance of Fatty Acids, Nonesterified, in Liver (PMID 27480224)
- [NR1H3 protein results in increased positive regulation of lipid biosynthetic process] which results in increased abundance of Fatty Acids, Nonesterified, in Hepatocytes, Cells, Cultured (PMID 27480224)
- NUS1 gene mutant form promotes the reaction [[NR1H3 protein results in increased positive regulation of lipid biosynthetic process] which results in increased abundance of Fatty Acids, Nonesterified], in Liver (PMID 27480224)
- NUS1 gene mutant form promotes the reaction [[NR1H3 protein results in increased positive regulation of lipid biosynthetic process] which results in increased abundance of Fatty Acids, Nonesterified], in Hepatocytes, Cells, Cultured (PMID 27480224)
- [[Choline deficiency co-treated with Methionine deficiency] results in increased positive regulation of lipid catabolic process] which results in increased abundance of Fatty Acids, Nonesterified, in Serum (PMID 25178843)
- [Methionine deficiency results in increased positive regulation of lipid catabolic process] which results in increased abundance of Fatty Acids, Nonesterified, in Serum (PMID 25178843)
- Methionine inhibits the reaction [[[Choline deficiency co-treated with Methionine deficiency] results in increased positive regulation of lipid catabolic process] which results in increased abundance of Fatty Acids, Nonesterified], in Serum (PMID 25178843)
- [GW 4064 results in decreased positive regulation of lipid storage] which results in increased abundance of Fatty Acids, Nonesterified, in Liver (PMID 23371517)
- Fatty Acids, Nonesterified promotes the reaction [CTSB protein results in increased positive regulation of NLRP3 inflammasome complex assembly], in Microvessels, Endothelial Cells, Cells, Cultured (PMID 27689324)
- Fatty Acids, Nonesterified promotes the reaction [[Glucose results in increased reactive oxygen species metabolic process] which results in increased abundance of Reactive Oxygen Species], in Hepatocytes, Cell Line, Transformed (PMID 39059604)
- Fatty Acids, Nonesterified results in increased reactive oxygen species metabolic process, in Hepatocytes, Cell Line, Transformed (PMID 39047806, 39059604)
- [Fatty Acids, Nonesterified results in increased reactive oxygen species metabolic process] which results in increased abundance of Reactive Oxygen Species, in Hepatocytes, Cell Line, Transformed (PMID 39059604)
- [Fatty Acids, Nonesterified results in increased reactive oxygen species metabolic process] which results in increased abundance of Reactive Oxygen Species, in Hepatocytes, Cell Line, Transformed, Intracellular Space (PMID 39047806)
- [Fatty Acids, Nonesterified results in increased reactive oxygen species metabolic process] which results in increased abundance of Reactive Oxygen Species, in Hepatocytes, Cell Line, Transformed, Mitochondria (PMID 39047806)
- jujuboside A inhibits the reaction [Fatty Acids, Nonesterified promotes the reaction [[Glucose results in increased reactive oxygen species metabolic process] which results in increased abundance of Reactive Oxygen Species]], in Hepatocytes, Cell Line, Transformed (PMID 39059604)
- salvianolic acid A inhibits the reaction [[Fatty Acids, Nonesterified results in increased reactive oxygen species metabolic process] which results in increased abundance of Reactive Oxygen Species], in Hepatocytes, Cell Line, Transformed, Mitochondria (PMID 39047806)
- [Dietary Fats affects regulation of fatty acid metabolic process] which results in increased abundance of Fatty Acids, Nonesterified, in Liver (PMID 28283972)
- [sodium arsenite affects regulation of fatty acid metabolic process] which results in decreased abundance of Fatty Acids, Nonesterified, in Liver (PMID 28283972)
- sodium arsenite inhibits the reaction [[Dietary Fats affects regulation of fatty acid metabolic process] which results in increased abundance of Fatty Acids, Nonesterified], in Liver (PMID 28283972)
- Fatty Acids, Nonesterified promotes the reaction [Glucose results in decreased superoxide dismutase activity], in Hepatocytes, Cell Line, Transformed (PMID 39059604)
- Fatty Acids, Nonesterified results in decreased superoxide dismutase activity, in Hepatocytes, Cell Line, Transformed (PMID 39059604)
- jujuboside A inhibits the reaction [Fatty Acids, Nonesterified promotes the reaction [Glucose results in decreased superoxide dismutase activity]], in Hepatocytes, Cell Line, Transformed (PMID 39059604)
- Fatty Acids, Nonesterified affects triglyceride metabolic process, in Hepatocytes, Cell Line, Transformed (PMID 39059604)
- [Fatty Acids, Nonesterified affects triglyceride metabolic process] which results in increased abundance of Triglycerides, in Hepatocytes, Cell Line, Transformed (PMID 39059604)
- jujuboside A inhibits the reaction [Glucose promotes the reaction [[Fatty Acids, Nonesterified affects triglyceride metabolic process] which results in increased abundance of Triglycerides]], in Hepatocytes, Cell Line, Transformed (PMID 39059604)
